WNT3: pathway-derived functional interactions
Reactome functional interaction network. Organism: Homo sapiens.

- WNT3 acts on [catalysis] CTNNB1, DVL1, DVL2, DVL3.
- WNT3 is acted on by [activation] TMED5.
- WNT3 is acted on by [catalysis] PORCN.
- WNT3 is functionally linked, without direction, to [same complex, shared input] FZD1, FZD10, FZD2, FZD3, FZD4, FZD5, FZD6, FZD7, FZD8, FZD9, LRP5, LRP6, RYK, WLS.
- WNT3 is inhibited by (-) [inhibition] CER1, SFRP4.